MNXR167236: reaction in the MetaNetX namespace

Reaction: (4Z,7Z,10Z,13Z,16Z,19Z)-docosahexaenoyl-CoA + malonyl-CoA + H(+) = CO2 + CoA + 3-oxo-(6Z,9Z,12Z,15Z,18Z,21Z)-tetracosahexaenoyl-CoA
Mass and charge balanced.
Compounds:
- (4Z,7Z,10Z,13Z,16Z,19Z)-docosahexaenoyl-CoA (MNXM1104405; chebi:74298), C43H62N7O17P3S, charge -4, SMILES CC/C=C\C/C=C\C/C=C\C/C=C\C/C=C\C/C=C\CCC(=O)SCCNC(=O)CCNC(=O)[C@H](O)C(C)(C)COP(=O)([O-])OP(=O)([O-])OC[C@H]1O[C@@H](N2C=NC3=C2N=CN=C3N)[C@H](O)[C@@H]1OP(=O)([O-])[O-]
- malonyl-CoA (MNXM1106093; chebi:57384), C24H33N7O19P3S, charge -5, SMILES CC(C)(COP(=O)([O-])OP(=O)([O-])OC[C@H]1O[C@@H](N2C=NC3=C2N=CN=C3N)[C@H](O)[C@@H]1OP(=O)([O-])[O-])[C@@H](O)C(=O)NCCC(=O)NCCSC(=O)CC(=O)[O-]
- H(+) (MNXM1; mnx:PROTON), H, charge 1, SMILES [H+]
- CO2 (MNXM13; chebi:16526), CO2, charge 0, SMILES O=C=O
- CoA (MNXM727276; chebi:57287), C21H32N7O16P3S, charge -4, SMILES CC(C)(COP(=O)([O-])OP(=O)([O-])OC[C@H]1O[C@@H](N2C=NC3=C2N=CN=C3N)[C@H](O)[C@@H]1OP(=O)([O-])[O-])[C@@H](O)C(=O)NCCC(=O)NCCS
- 3-oxo-(6Z,9Z,12Z,15Z,18Z,21Z)-tetracosahexaenoyl-CoA (MNXM91783; chebi:74304), C45H64N7O18P3S, charge -4, SMILES CC/C=C\C/C=C\C/C=C\C/C=C\C/C=C\C/C=C\CCC(=O)CC(=O)SCCNC(=O)CCNC(=O)[C@H](O)C(C)(C)COP(=O)([O-])OP(=O)([O-])OC[C@H]1O[C@@H](N2C=NC3=C2N=CN=C3N)[C@H](O)[C@@H]1OP(=O)([O-])[O-]

The same reaction in each source database:
- Rhea 36943: (4Z,7Z,10Z,13Z,16Z,19Z)-docosahexaenoyl-CoA + malonyl-CoA + H(+) = 3-oxo-(6Z,9Z,12Z,15Z,18Z,21Z)-tetracosahexaenoyl-CoA + CO2 + CoA
